Caption: The diagram of the mogroside biosynthetic pathway. It was divided into upstream and downstream in this study. Acetyl-CoA is transformed into mogrol in the upstream by catalysis of HMGR (3-hydroxy-3-methyl glutaryl coenzyme A reductase), SQS (squalene synthase), SQE (squalene epoxidase), CDS (cucurbitadienol synthase), and CYP450 (cytochrome P450). Mogrol can be converted into different grades of mogrosides by UDP-glycosyltransferases. CAS (cycloartenol synthase) could translate 2,3-Oxidosqualene in to cycloartenol, which is the beginning of the steroid biosynthetic pathway. EPH, epoxide hydrolase; UGT, UDP-glycosyltransferases.
Paper: Effects of Forchlorfenuron on the Morphology, Metabolite Accumulation, and Transcriptional Responses of Siraitia grosvenorii Fruit. Hongwu Shi, et al. Molecules. 2019 Nov;24(22):4076. PMC6891407, F1
Pathway figure: The diagram of the mogroside biosynthetic pathway
